Curated chemical-gene interactions, Comparative Toxicogenomics Database
Organism: Rattus norvegicus

The compound results in increased activity of protein:
- Nr1i2, Nr1i3, Ppara (PMID 27665777)

Interactions in context:
- the compound inhibits the reaction [Metribolone binds to AR protein] (PMID 3695475)
- Methylcholanthrene promotes the reaction [UGT1A6 protein results in increased glucuronidation of the compound] (PMID 19023562)
- Paraquat promotes the reaction [UGT1A6 protein results in increased glucuronidation of the compound] (PMID 19023562)
- UGT1A6 gene polymorphism affects the metabolism of the compound (PMID 9429234)
- UGT1A6 protein affects the metabolism of the compound (PMID 15336321)
- UGT1A6 protein results in increased glucuronidation of the compound (PMID 12153725, 19023562, 22846377)
- UGT1A6 protein results in increased metabolism of the compound (PMID 9429234)
- UGT1A7 protein results in increased glucuronidation of the compound (PMID 15502008, 22846377)
- UGT1A8 protein results in increased glucuronidation of the compound (PMID 15502008)
- UGT2B1 protein results in increased glucuronidation of the compound (PMID 8302279)
- UGT2B15 protein results in increased metabolism of the compound (PMID 7574722)

Compound: 1-naphthol (MeSH C029350)
